Atpbd4: innate immunity interactions
Curated in InnateDB. Organism: Mus musculus.

- Stat4 interacts with Atpbd4 (transcriptional regulation; Atpbd4 dna). chromatin immunoprecipitation array, CD4-positive helper T cell, PMID 19710469